MNXR148139: androst-5-ene-3beta,17beta-diol:NAD+ oxidoreductase

Reaction: NADH + H(+) + 3beta-hydroxyandrost-5-en-17-one = androst-5-en-3beta,17beta-diol + NAD(+)
Mass and charge balanced.
EC numbers: 1.1.1.51 (3(or 17)beta-hydroxysteroid dehydrogenase)

The same reaction in each source database:
- KEGG R03406 (androst-5-ene-3beta,17beta-diol:NAD+ oxidoreductase): Androstenediol + NAD+ <=> Dehydroepiandrosterone + NADH + H+
- Rhea 46220: androst-5-en-3beta,17beta-diol + NAD(+) = 3beta-hydroxyandrost-5-en-17-one + NADH + H(+)
- SABIO-RK 3209: NAD+ + Androst-5-ene-3beta,17beta-diol = NADH + H+ + 3beta-Hydroxyandrost-5-en-17-one
- ModelSEED rxn02446 (Androst-5-ene-3beta,17beta-diol:NAD+ oxidoreductase; R03406): NAD + Androstenediol = NADH + H+ + DHA
